methane oxidation to methanol II

Source: MetaCyc pathway diagram

Processes:
1. methane + O2 + an electron-transfer quinol => an electron-transfer quinone + MeOH + H2O
   catalysed by: PMMOH (PmoA, PmoB, PmoC)

Identifier: PWY-6742
